Reaction: 5-Methylaminomethyl-2-(Se-phospho)selenouridine in tRNA (MNXM1133128) + H2O (WATER) = 5-Methylaminomethyl-2-selenouridine in tRNA (MNXM1133129) + 2 H(+) (MNXM1) + phosphate (MNXM9)
Mass and charge balanced.
Compounds:
- 5-Methylaminomethyl-2-(Se-phospho)selenouridine in tRNA (MNXM1133128; keggC:C22267), C21H35N3O23P4Se*2, charge 0, SMILES [*][C@@H]1O[C@H](COP(=O)(O)O[C@H]2[C@@H](O)[C@H](N3C=C(CNC)C(=O)N=C3[Se]P(=O)(O)O)O[C@@H]2COP(=O)(O)O[C@H]2[C@@H](O)[C@H]([*])O[C@@H]2COP(=O)(O)O)[C@@H](O)[C@H]1O
- H2O (WATER; mnx:WATER), H2O, charge 0, SMILES [H]O[H]
- 5-Methylaminomethyl-2-selenouridine in tRNA (MNXM1133129; keggC:C22268), C21H34N3O20P3Se*2, charge 0, SMILES [*][C@@H]1O[C@H](COP(=O)(O)O[C@H]2[C@@H](O)[C@H](N3C=C(CNC)C(=O)NC3=[Se])O[C@@H]2COP(=O)(O)O[C@H]2[C@@H](O)[C@H]([*])O[C@@H]2COP(=O)(O)O)[C@@H](O)[C@H]1O
- H(+) (MNXM1; mnx:PROTON), H, charge 1, SMILES [H+]
- phosphate (MNXM9; chebi:43474), HO4P, charge -2, SMILES [H]OP(=O)([O-])[O-]

The same reaction in each source database:
- KEGG: 5-Methylaminomethyl-2-(Se-phospho)selenouridine in tRNA + H2O <=> 5-Methylaminomethyl-2-selenouridine in tRNA + Orthophosphate

Names: 5-methylaminomethyl-2-(Se-phospho)selenouridine34 phosphohydrolase; tRNA 2-selenouridine synthase
EC numbers: 2.9.1.3 (tRNA 2-selenouridine synthase)
Source identifiers: KEGG R12583
MetaNetX MNXR192720
